manganese chloride (part 21 of 21)
Homo sapiens, Comparative Toxicogenomics Database, MeSH C025340

- [manganese chloride results in increased abundance of Manganese] which results in increased expression of ZNF674 mRNA (PMID 39836092)
- [manganese chloride results in increased abundance of Manganese] which results in increased expression of ZNF680 mRNA (PMID 39836092)
- [manganese chloride results in increased abundance of Manganese] which results in increased expression of ZNF687 mRNA (PMID 39836092)
- [[sodium arsenite results in increased abundance of Arsenic] co-treated with [manganese chloride results in increased abundance of Manganese]] results in decreased expression of ZNF69 mRNA (PMID 39836092)
- [[sodium arsenite results in increased abundance of Arsenic] co-treated with [manganese chloride results in increased abundance of Manganese]] results in increased expression of ZNF699 mRNA (PMID 39836092)
- [manganese chloride results in increased abundance of Manganese] which results in increased expression of ZNF707 mRNA (PMID 39836092)
- [[sodium arsenite results in increased abundance of Arsenic] co-treated with [manganese chloride results in increased abundance of Manganese]] results in increased expression of ZNF728 mRNA (PMID 39836092)
- [[sodium arsenite results in increased abundance of Arsenic] co-treated with [manganese chloride results in increased abundance of Manganese]] results in increased expression of ZNF746 mRNA (PMID 39836092)
- [[sodium arsenite results in increased abundance of Arsenic] co-treated with [manganese chloride results in increased abundance of Manganese]] results in decreased expression of ZNF764 mRNA (PMID 39836092)
- [[sodium arsenite results in increased abundance of Arsenic] co-treated with [manganese chloride results in increased abundance of Manganese]] results in increased expression of ZNF778 mRNA (PMID 39836092)
- [manganese chloride results in increased abundance of Manganese] which results in increased expression of ZNF780A mRNA (PMID 39836092)
- [manganese chloride results in increased abundance of Manganese] which results in increased expression of ZNF789 mRNA (PMID 39836092)
- [[sodium arsenite results in increased abundance of Arsenic] co-treated with [manganese chloride results in increased abundance of Manganese]] results in decreased expression of ZNF79 mRNA (PMID 39836092)
- [manganese chloride results in increased abundance of Manganese] which results in increased expression of ZNF790 mRNA (PMID 39836092)
- [[sodium arsenite results in increased abundance of Arsenic] co-treated with [manganese chloride results in increased abundance of Manganese]] results in increased expression of ZNF790 mRNA (PMID 39836092)
- [manganese chloride results in increased abundance of Manganese] which results in increased expression of ZNF8 mRNA (PMID 39836092)
- [[sodium arsenite results in increased abundance of Arsenic] co-treated with [manganese chloride results in increased abundance of Manganese]] results in increased expression of ZNF8 mRNA (PMID 39836092)
- [manganese chloride results in increased abundance of Manganese] which results in increased expression of ZNF805 mRNA (PMID 39836092)
- [[sodium arsenite results in increased abundance of Arsenic] co-treated with [manganese chloride results in increased abundance of Manganese]] results in increased expression of ZNF805 mRNA (PMID 39836092)
- [manganese chloride results in increased abundance of Manganese] which results in increased expression of ZNF823 mRNA (PMID 39836092)
- [[sodium arsenite results in increased abundance of Arsenic] co-treated with [manganese chloride results in increased abundance of Manganese]] results in increased expression of ZNF823 mRNA (PMID 39836092)
- [manganese chloride results in increased abundance of Manganese] which results in increased expression of ZNF830 mRNA (PMID 39836092)
- [[sodium arsenite results in increased abundance of Arsenic] co-treated with [manganese chloride results in increased abundance of Manganese]] results in increased expression of ZNF830 mRNA (PMID 39836092)
- [manganese chloride results in increased abundance of Manganese] which results in increased expression of ZNF84 mRNA (PMID 39836092)
- [manganese chloride results in increased abundance of Manganese] which results in increased expression of ZNF844 mRNA (PMID 39836092)
- [[sodium arsenite results in increased abundance of Arsenic] co-treated with [manganese chloride results in increased abundance of Manganese]] results in increased expression of ZNF844 mRNA (PMID 39836092)
- [manganese chloride results in increased abundance of Manganese] which results in increased expression of ZNF85 mRNA (PMID 39836092)
- [[sodium arsenite results in increased abundance of Arsenic] co-treated with [manganese chloride results in increased abundance of Manganese]] results in increased expression of ZNF85 mRNA (PMID 39836092)
- [manganese chloride results in increased abundance of Manganese] which results in increased expression of ZNF852 mRNA (PMID 39836092)
- [[sodium arsenite results in increased abundance of Arsenic] co-treated with [manganese chloride results in increased abundance of Manganese]] results in increased expression of ZNF852 mRNA (PMID 39836092)
- [manganese chloride results in increased abundance of Manganese] which results in increased expression of ZNF92 mRNA (PMID 39836092)
- [manganese chloride results in increased abundance of Manganese] which results in increased expression of ZNHIT6 mRNA (PMID 39836092)
- [[sodium arsenite results in increased abundance of Arsenic] co-treated with [manganese chloride results in increased abundance of Manganese]] results in increased expression of ZNHIT6 mRNA (PMID 39836092)
- [[sodium arsenite results in increased abundance of Arsenic] co-treated with [manganese chloride results in increased abundance of Manganese]] results in decreased expression of ZNRF1 mRNA (PMID 39836092)
- [[sodium arsenite results in increased abundance of Arsenic] co-treated with [manganese chloride results in increased abundance of Manganese]] results in decreased expression of ZNRF2 mRNA (PMID 39836092)
- [manganese chloride results in increased abundance of Manganese] which results in increased expression of ZNRF3 mRNA (PMID 39836092)
- [[sodium arsenite results in increased abundance of Arsenic] co-treated with [manganese chloride results in increased abundance of Manganese]] results in increased expression of ZNRF3 mRNA (PMID 39836092)
- [manganese chloride results in increased abundance of Manganese] which results in increased expression of ZRANB2 mRNA (PMID 39836092)
- [[sodium arsenite results in increased abundance of Arsenic] co-treated with [manganese chloride results in increased abundance of Manganese]] results in increased expression of ZRANB2 mRNA (PMID 39836092)
- [manganese chloride results in increased abundance of Manganese] which results in increased expression of ZSCAN21 mRNA (PMID 39836092)
- [manganese chloride results in increased abundance of Manganese] which results in increased expression of ZSCAN25 mRNA (PMID 39836092)
- [[sodium arsenite results in increased abundance of Arsenic] co-treated with [manganese chloride results in increased abundance of Manganese]] results in increased expression of ZSCAN29 mRNA (PMID 39836092)
- [[sodium arsenite results in increased abundance of Arsenic] co-treated with [manganese chloride results in increased abundance of Manganese]] results in decreased expression of ZSWIM8 mRNA (PMID 39836092)
- [[sodium arsenite results in increased abundance of Arsenic] co-treated with [manganese chloride results in increased abundance of Manganese]] results in increased expression of ZUP1 mRNA (PMID 39836092)
- [manganese chloride results in increased abundance of Manganese] which results in decreased expression of ZZEF1 mRNA (PMID 39836092)
- [[sodium arsenite results in increased abundance of Arsenic] co-treated with [manganese chloride results in increased abundance of Manganese]] results in decreased expression of ZZEF1 mRNA (PMID 39836092)

Effects on cell and tissue processes:
- SNCA protein inhibits the reaction [manganese chloride results in increased activation of cysteine-type endopeptidase activity involved in apoptotic process by cytochrome c], in Mesencephalon, Dopaminergic Neurons, Cell Line (PMID 25416158)
- 4-phenylbutylamine inhibits the reaction [Deferoxamine promotes the reaction [manganese chloride results in increased apoptotic process]], in Neurons, Cell Line, Tumor (PMID 23764342)
- 4-phenylbutylamine inhibits the reaction [manganese chloride results in increased apoptotic process], in Neurons, Cell Line, Tumor (PMID 23764342)
- benzoylcarbonyl-aspartyl-glutamyl-valyl-aspartyl-fluoromethyl ketone inhibits the reaction [Deferoxamine promotes the reaction [manganese chloride results in increased apoptotic process]], in Neurons, Cell Line, Tumor (PMID 23764342)
- benzoylcarbonyl-aspartyl-glutamyl-valyl-aspartyl-fluoromethyl ketone inhibits the reaction [manganese chloride results in increased apoptotic process], in Neurons, Cell Line, Tumor (PMID 23764342)
- corynoxine B inhibits the reaction [manganese chloride results in increased apoptotic process], in Neurons, Cell Line, Tumor (PMID 30578841)
- Deferoxamine promotes the reaction [manganese chloride results in increased apoptotic process], in Neurons, Cell Line, Tumor (PMID 23764342)
- [manganese chloride results in increased abundance of Manganese] inhibits the reaction [Calcimycin results in increased apoptotic process], in Bronchi, Epithelial Cells, Cell Line (PMID 26419736)
- [manganese chloride results in increased abundance of Manganese] which results in increased apoptotic process, in Bronchi, Epithelial Cells, Cell Line, Transformed (PMID 38503349)
- manganese chloride results in increased apoptotic process, in Neurons, Cell Line, Tumor (PMID 23764342, 28856835, 30578841)
- MIR221 inhibits the reaction [[manganese chloride results in increased abundance of Manganese] which results in increased apoptotic process], in Bronchi, Epithelial Cells, Cell Line, Transformed (PMID 38503349)
- N-((3-(aminomethyl)phenyl)methyl)ethanimidamide inhibits the reaction [manganese chloride results in increased apoptotic process], in Neurons, Cell Line, Tumor (PMID 28856835)
- NTF3 protein inhibits the reaction [[manganese chloride results in increased abundance of Manganese] which results in increased apoptotic process], in Cerebral Cortex, Neurons, Cells, Cultured (PMID 31676349)
- corynoxine B affects the reaction [manganese chloride affects autophagosome assembly], in Neurons, Cell Line, Tumor (PMID 30578841)
- manganese chloride affects autophagosome assembly, in Neurons, Cell Line, Tumor (PMID 28856835, 30578841)
- manganese chloride results in increased autophagosome assembly, in Lung, Cell Line (PMID 30672645)
- N-((3-(aminomethyl)phenyl)methyl)ethanimidamide affects the reaction [manganese chloride affects autophagosome assembly], in Neurons, Cell Line, Tumor (PMID 28856835)
- [manganese chloride results in increased abundance of Manganese] affects the reaction [Thrombin results in increased blood coagulation, fibrin clot formation], in Blood Platelets (PMID 30537864)
- [Copper Sulfate co-treated with manganese chloride co-treated with Zinc Sulfate co-treated with lead acetate co-treated with Cadmium Chloride co-treated with methylmercuric chloride co-treated with nickel chloride co-treated with Zinc Sulfate] results in increased cell death, in Liver, Cell Line (PMID 26865462)
- [manganese chloride results in increased abundance of Manganese] which results in increased cell death, in Neurons, Cell Line, Tumor (PMID 32659473)
- manganese chloride results in increased cell death, in Liver, Cell Line (PMID 26865462)
- [Potassium Dichromate co-treated with Cadmium Chloride co-treated with nickel chloride co-treated with lead acetate co-treated with Zinc Sulfate co-treated with Copper Sulfate co-treated with manganese chloride] results in increased cell death, in Liver, Cell Line (PMID 26865462)
- [Potassium Dichromate co-treated with Copper Sulfate co-treated with manganese chloride co-treated with Zinc Sulfate] results in increased cell death, in Liver, Cell Line (PMID 26865462)
- [Potassium Dichromate co-treated with methylmercuric chloride co-treated with Cadmium Chloride co-treated with lead acetate co-treated with Zinc Sulfate co-treated with Copper Sulfate co-treated with manganese chloride] results in increased cell death, in Liver, Cell Line (PMID 26865462)
- [Potassium Dichromate co-treated with methylmercuric chloride co-treated with Cadmium Chloride co-treated with nickel chloride co-treated with lead acetate co-treated with Copper Sulfate co-treated with manganese chloride] results in increased cell death, in Liver, Cell Line (PMID 26865462)
- [Potassium Dichromate co-treated with methylmercuric chloride co-treated with Cadmium Chloride co-treated with nickel chloride co-treated with lead acetate co-treated with manganese chloride] results in increased cell death, in Liver, Cell Line (PMID 26865462)
- [Potassium Dichromate co-treated with methylmercuric chloride co-treated with Cadmium Chloride co-treated with nickel chloride co-treated with lead acetate co-treated with Zinc Sulfate co-treated with Copper Sulfate co-treated with manganese chloride] results in increased cell death, in Liver, Cell Line (PMID 26865462)
- [Potassium Dichromate co-treated with methylmercuric chloride co-treated with Cadmium Chloride co-treated with nickel chloride co-treated with lead acetate co-treated with Zinc Sulfate co-treated with manganese chloride] results in increased cell death, in Liver, Cell Line (PMID 26865462)
- [Potassium Dichromate co-treated with methylmercuric chloride co-treated with Cadmium Chloride co-treated with nickel chloride co-treated with Zinc Sulfate co-treated with Copper Sulfate co-treated with manganese chloride] results in increased cell death, in Liver, Cell Line (PMID 26865462)
- [Potassium Dichromate co-treated with methylmercuric chloride co-treated with nickel chloride co-treated with lead acetate co-treated with Zinc Sulfate co-treated with Copper Sulfate co-treated with manganese chloride] results in increased cell death, in Liver, Cell Line (PMID 26865462)
- [Zinc Sulfate co-treated with Copper Sulfate co-treated with manganese chloride] results in increased cell death, in Liver, Cell Line (PMID 26865462)
- HMOX1 protein inhibits the reaction [manganese chloride results in decreased cell growth], in Neuroglia, Cell Line, Tumor (PMID 30040983)
- Acetylcysteine affects the reaction [[manganese chloride results in increased abundance of Manganese] which results in decreased cellular metabolic process], in Bronchi, Epithelial Cells, Cell Line, Transformed (PMID 38503349)
- manganese chloride results in decreased cellular metabolic process, in Embryo, Mammalian, Neurons, Cell Line, Transformed (PMID 35063473)
- [manganese chloride results in increased abundance of Manganese] inhibits the reaction [Aldosterone results in decreased cellular metabolic process], in Liver, Cell Line, Tumor (PMID 29957541)
- [manganese chloride results in increased abundance of Manganese] which results in decreased cellular metabolic process, in A549 Cells (PMID 38503349)
- [manganese chloride results in increased abundance of Manganese] which results in decreased cellular metabolic process, in Bronchi, Epithelial Cells, Cell Line, Transformed (PMID 38503349)
- MIR221 inhibits the reaction [[manganese chloride results in increased abundance of Manganese] which results in decreased cellular metabolic process], in Bronchi, Epithelial Cells, Cell Line, Transformed (PMID 38503349)
- manganese chloride promotes the reaction [Hydrogen Peroxide results in increased cellular response to DNA damage stimulus], in HeLa Cells (PMID 20820627)
- manganese chloride results in increased cellular response to DNA damage stimulus, in Embryo, Mammalian, Neurons, Cell Line, Transformed (PMID 35063473)
- [manganese chloride results in increased cellular response to DNA damage stimulus] which results in increased abundance of 8-hydroxyguanine, in Embryo, Mammalian, Neurons, Cell Line, Transformed (PMID 35063473)
- manganese chloride results in increased detection of oxidative stress, in Embryo, Mammalian, Neurons, Cell Line, Transformed (PMID 35063473)
- [manganese chloride results in increased detection of oxidative stress] which results in increased abundance of 8-hydroxyguanine, in Embryo, Mammalian, Neurons, Cell Line, Transformed (PMID 35063473)
- [manganese chloride results in increased abundance of Manganese] which affects fatty acid metabolic process, in Cell Line, Tumor (PMID 30715528)
- [[manganese chloride results in increased abundance of Manganese] which affects fatty acid metabolic process] which results in increased positive regulation of cell death, in Cell Line, Tumor (PMID 30715528)
- [[manganese chloride results in increased abundance of Manganese] which affects mitotic cell cycle process] which results in decreased G0 to G1 transition, in Bronchi, Epithelial Cells, Cell Line, Transformed (PMID 38503349)
- [[manganese chloride results in increased abundance of Manganese] which affects mitotic cell cycle process] which results in increased G2/M transition of mitotic cell cycle, in Bronchi, Epithelial Cells, Cell Line, Transformed (PMID 38503349)
- MIR221 inhibits the reaction [[[manganese chloride results in increased abundance of Manganese] which affects mitotic cell cycle process] which results in increased G2/M transition of mitotic cell cycle], in Bronchi, Epithelial Cells, Cell Line, Transformed (PMID 38503349)
- manganese chloride results in decreased histone H3 acetylation, in Neural Stem Cells, Cell Line, Tumor (PMID 29155171)
- manganese chloride results in decreased histone H3 acetylation, in Astrocytes, Cell Line (PMID 29778792)
- manganese chloride results in decreased histone H3 acetylation, in Brain (PMID 29778792)
- Valproic Acid inhibits the reaction [manganese chloride results in decreased histone H3 acetylation], in Astrocytes, Cell Line (PMID 29778792)
- Valproic Acid inhibits the reaction [manganese chloride results in decreased histone H3 acetylation], in Brain (PMID 29778792)
- manganese chloride results in decreased histone H4 acetylation, in Neural Stem Cells, Cell Line, Tumor (PMID 29155171)
- manganese chloride results in decreased histone H4 acetylation, in Astrocytes, Cell Line (PMID 29778792)
- manganese chloride results in decreased histone H4 acetylation, in Brain (PMID 29778792)
- Valproic Acid inhibits the reaction [manganese chloride results in decreased histone H4 acetylation], in Astrocytes, Cell Line (PMID 29778792)
- Valproic Acid inhibits the reaction [manganese chloride results in decreased histone H4 acetylation], in Brain (PMID 29778792)
- manganese chloride results in decreased L-glutamate import, in Astrocytes, Cell Line (PMID 29778792)
- Valproic Acid inhibits the reaction [manganese chloride results in decreased L-glutamate import], in Astrocytes, Cell Line (PMID 29778792)
- [manganese chloride results in increased abundance of Manganese] which affects mitotic cell cycle process, in Bronchi, Epithelial Cells, Cell Line, Transformed (PMID 38503349)
- [[manganese chloride results in increased abundance of Manganese] which affects mitotic cell cycle process] which results in increased mitotic S phase, in Bronchi, Epithelial Cells, Cell Line, Transformed (PMID 38503349)
- manganese chloride inhibits the reaction [Hydrogen Peroxide results in increased NAD+-protein ADP-ribosyltransferase activity], in HeLa Cells (PMID 20820627)
- [manganese chloride co-treated with Epinephrine] results in increased negative regulation of cell population proliferation, in Neural Stem Cells, Cell Line, Tumor (PMID 33012730)
- [[manganese chloride results in increased oxidation of Epinephrine] which results in increased chemical synthesis of Adrenochrome] which results in increased negative regulation of cell population proliferation, in Neural Stem Cells, Cell Line, Tumor (PMID 33012730)
- [[manganese chloride results in increased oxidation of Epinephrine] which results in increased chemical synthesis of Adrenochrome] which results in increased negative regulation of DNA-templated transcription, in MCF-7 Cells (PMID 33012730)
- manganese chloride results in increased negative regulation of p38MAPK cascade, in Neuroglia, Cell Line, Tumor (PMID 29288688)
- manganese chloride results in decreased neuron projection arborization, in Embryo, Mammalian, Neurons, Cell Line, Transformed (PMID 35063473)
- [manganese chloride results in increased abundance of Manganese] which affects neurotransmitter metabolic process, in Cell Line, Tumor (PMID 30715528)
- manganese chloride results in increased nitric oxide biosynthetic process, in Neurons, Cell Line, Tumor (PMID 28856835)
- N-((3-(aminomethyl)phenyl)methyl)ethanimidamide inhibits the reaction [manganese chloride results in increased nitric oxide biosynthetic process], in Neurons, Cell Line, Tumor (PMID 28856835)
- [[manganese chloride results in increased abundance of Manganese] co-treated with [Copper Sulfate results in increased abundance of Copper]] results in increased platelet activation, in Blood Platelets (PMID 30537864)
- [[[manganese chloride results in increased abundance of Manganese] co-treated with [Copper Sulfate results in increased abundance of Copper]] results in increased platelet activation] which results in increased pseudopodium, in Blood Platelets (PMID 30537864)
- [manganese chloride results in increased abundance of Manganese] which results in increased platelet activation, in Blood Platelets (PMID 30537864)
- [[manganese chloride results in increased abundance of Manganese] which results in increased platelet activation] which results in increased pseudopodium, in Blood Platelets (PMID 30537864)
- [[Mercuric Chloride results in increased abundance of Mercury] co-treated with [manganese chloride results in increased abundance of Manganese]] results in increased platelet activation, in Blood Platelets (PMID 30537864)
- [[[Mercuric Chloride results in increased abundance of Mercury] co-treated with [manganese chloride results in increased abundance of Manganese]] results in increased platelet activation] which results in increased pseudopodium, in Blood Platelets (PMID 30537864)
- [[Mercuric Chloride results in increased abundance of Mercury] co-treated with [manganese chloride results in increased abundance of Manganese]] results in increased platelet aggregation, in Blood Platelets (PMID 30537864)
- manganese chloride results in increased positive regulation of apoptotic process, in Breast, Cell Line, Tumor (PMID 10328827)
- AM 251 inhibits the reaction [linoleamide analog inhibits the reaction [manganese chloride results in increased positive regulation of cell death]], in Neuroglia, Cell Line, Tumor (PMID 29288688)
- AM 251 inhibits the reaction [oleylamide analog inhibits the reaction [manganese chloride results in increased positive regulation of cell death]], in Neuroglia, Cell Line, Tumor (PMID 29288688)
- linoleamide analog inhibits the reaction [manganese chloride results in increased positive regulation of cell death], in Neuroglia, Cell Line, Tumor (PMID 29288688)
- manganese chloride results in increased positive regulation of cell death, in Neuroglia, Cell Line, Tumor (PMID 29288688)
- oleylamide analog inhibits the reaction [manganese chloride results in increased positive regulation of cell death], in Neuroglia, Cell Line, Tumor (PMID 29288688)
- manganese chloride results in increased positive regulation of hydrogen peroxide biosynthetic process, in Cell Line, Tumor, Mitochondria (PMID 27701121)
- manganese chloride inhibits the reaction [CCL2 protein results in increased positive regulation of leukocyte cell-cell adhesion], in Human Umbilical Vein Endothelial Cells, Cells, Cultured (PMID 23329836)
- manganese chloride inhibits the reaction [Glucose results in increased positive regulation of leukocyte cell-cell adhesion], in Human Umbilical Vein Endothelial Cells, Cells, Cultured (PMID 23329836)
- linoleamide analog inhibits the reaction [manganese chloride results in decreased positive regulation of mitochondrial membrane potential], in Neuroglia, Cell Line, Tumor (PMID 29288688)
- manganese chloride results in decreased positive regulation of mitochondrial membrane potential, in Neuroglia, Cell Line, Tumor (PMID 29288688)
- oleylamide analog inhibits the reaction [manganese chloride results in decreased positive regulation of mitochondrial membrane potential], in Neuroglia, Cell Line, Tumor (PMID 29288688)
- manganese chloride results in increased positive regulation of necrotic cell death, in Breast, Cell Line, Tumor (PMID 10328827)
- SNCA protein inhibits the reaction [manganese chloride results in increased positive regulation of neuron apoptotic process], in Mesencephalon, Dopaminergic Neurons, Cell Line (PMID 25416158)
- [Tetradecanoylphorbol Acetate co-treated with manganese chloride] results in increased positive regulation of peptidyl-threonine phosphorylation, in Jurkat Cells (PMID 8662792)
- [manganese chloride co-treated with LCK protein] results in increased positive regulation of peptidyl-tyrosine phosphorylation, in Jurkat Cells (PMID 8662792)
- manganese chloride inhibits the reaction [Glucose results in increased positive regulation of reactive oxygen species biosynthetic process], in Human Umbilical Vein Endothelial Cells, Cells, Cultured (PMID 23329836)
- manganese chloride results in decreased primary metabolic process, in Astrocytes, Cell Line (PMID 28539244)
- manganese chloride results in increased protein poly-ADP-ribosylation, in Embryo, Mammalian, Neurons, Cell Line, Transformed (PMID 35063473)
- [manganese chloride results in increased abundance of Manganese] which affects reactive oxygen species metabolic process, in Astrocytes, Cell Line (PMID 34310962)
- [[manganese chloride results in increased abundance of Manganese] which affects reactive oxygen species metabolic process] which results in increased abundance of Reactive Oxygen Species, in Astrocytes, Cell Line (PMID 34310962)
- [manganese chloride results in increased abundance of Manganese] which results in increased reactive oxygen species metabolic process, in Bronchi, Epithelial Cells, Cell Line, Transformed, Intracellular Space (PMID 38503349)
- [manganese chloride results in increased abundance of Manganese] which affects regulation of cellular amino acid metabolic process, in Cell Line, Tumor (PMID 30715528)
- manganese chloride affects regulation of mitochondrial membrane potential, in Embryo, Mammalian, Neurons, Cell Line, Transformed, Mitochondria (PMID 35063473)
- [manganese chloride results in increased abundance of Manganese] which affects regulation of mitochondrial membrane potential, in Bronchi, Epithelial Cells, Cell Line, Transformed, Mitochondria (PMID 38503349)
- NTF3 protein inhibits the reaction [[manganese chloride results in increased abundance of Manganese] which affects regulation of mitochondrial membrane potential], in Cerebral Cortex, Neurons, Cells, Cultured, Mitochondrial Membranes (PMID 31676349)
- manganese chloride inhibits the reaction [N-Formylmethionine Leucyl-Phenylalanine results in increased superoxide anion generation], in Neutrophils (PMID 22906169)
- manganese chloride inhibits the reaction [Tetradecanoylphorbol Acetate results in increased superoxide anion generation], in Neutrophils (PMID 22906169)
- manganese chloride inhibits the reaction [Tetradecanoylphorbol Acetate results in increased superoxide anion generation], in Macrophages (PMID 22906169)
